Curated chemical-gene interactions, Comparative Toxicogenomics Database
Organism: Cavia porcellus

Effects on cell and tissue processes:
- the compound results in increased positive regulation of delayed rectifier potassium channel activity, in Heart Ventricles, Myocytes, Cardiac (PMID 16985185)

Compound: ginsenoside Rb1 (MeSH C442759)
